PHC2: pathway-derived functional interactions
Reactome functional interaction network. Organism: Homo sapiens.

PHC2 acts on [catalysis, shared input] SUMO1, UBE2I.
PHC2 acts on [catalysis] CASP8AP2, CETN2, CTBP1, DNMT3A, HNRNPK, SUMO2, SUMO3.
PHC2 inhibits (-) and is acted on by [activation, inhibition] KDM6B.
PHC2 is acted on by [catalysis] MAPK11, MAPK14, MAPKAPK3.
PHC2 is functionally linked, without direction, to [same complex, shared input] H3-3A, H3C1, H3C15, H4C1.
PHC2 is functionally linked, without direction, to [same complex] BMI1, CBX2, CBX4, CBX6, CBX8, PCGF2, PHC1, PHC3, RING1, RNF2, SCMH1.